A biochemical reaction

## Equation
(11Z,14Z,17Z)-Icosatrienoyl-CoA + 2 Ferrocytochrome b5 + Oxygen + 2 H+ <=> (8Z,11Z,14Z,17Z)-Icosatetraenoyl-CoA + 2 Ferricytochrome b5 + 2 H2O

## Compounds
  H2O (C00001, H2O)
  Oxygen (C00007, O2)
  H+ (C00080, H)
  Ferricytochrome b5 (C00996)
  Ferrocytochrome b5 (C00999)
  (8Z,11Z,14Z,17Z)-Icosatetraenoyl-CoA (C16164, C41H66N7O17P3S)
  (11Z,14Z,17Z)-Icosatrienoyl-CoA (C16179, C41H68N7O17P3S)

## Substrate-product pairs
  (8Z,11Z,14Z,17Z)-Icosatetraenoyl-CoA / (11Z,14Z,17Z)-Icosatrienoyl-CoA (RC00917)

## Pathways
  Biosynthesis of unsaturated fatty acids (map01040)
  Fatty acid metabolism (map01212)

The reaction described above: (11Z,14Z,17Z)-icosatrienoyl-CoA,ferrocytochrome-b5:oxygen oxidoreductase (8,9 cis-dehydrogenating)
KEGG reaction R12170

## Enzymes
  1.14.99.26 2-hydroxypyridine 5-monooxygenase (EC 1.14.19.3)

## Orthologs
  acyl-CoA 6-desaturase (Delta-6 desaturase) (FADS2, K10226): human FADS2
